Pathway: pyridoxine 5'-phosphate biosynthesis
Organism: Methylococcus capsulatus (strain ATCC 33009 / NCIMB 11132 / Bath)

Class: Cofactor biosynthesis

Sub-pathway: pyridoxine 5'-phosphate from D-erythrose 4-phosphate
Step 4 of 5: 4-hydroxythreonine-4-phosphate dehydrogenase, gene pdxA (MCA0603), UniProt Q3V8A3, EC 1.1.1.262
  4-(phosphooxy)-L-threonine + NAD(+) = 3-amino-2-oxopropyl phosphate + CO2 + NADH [RHEA:32275]
  Cofactors: Zn(2+), Mg(2+), Co(2+)
  Location: Cytoplasm
  Function: Catalyzes the NAD(P)-dependent oxidation of 4-(phosphooxy)-L-threonine (HTP) into 2-amino-3-oxo-4-(phosphooxy)butyric acid which spontaneously decarboxylates to form 3-amino-2-oxopropyl phosphate (AHAP).
  Evidence for the pathway: by sequence model
Step 5 of 5: Pyridoxine 5'-phosphate synthase, gene pdxJ (MCA1667), UniProt Q3V8A2, EC 2.6.99.2
  3-amino-2-oxopropyl phosphate + 1-deoxy-D-xylulose 5-phosphate = pyridoxine 5'-phosphate + phosphate + 2 H2O + H(+) [RHEA:15265]
  Location: Cytoplasm
  Evidence for the pathway: by sequence model
